Carbohydrate degradation in Bacillus anthracis

Class: Carbohydrate degradation

Member: 5-deoxyribose 1-phosphate isomerase, gene drdI (BA_0347), UniProt Q81ZC2, EC 5.3.1.-
  5-deoxy-alpha-D-ribose 1-phosphate => 5-deoxy-D-ribulose 1-phosphate [RHEA:61296]
  Function: Catalyzes the isomerization of 5-deoxy-alpha-D-ribose 1-phosphate to 5-deoxy-D-ribulose 1-phosphate, as part of a 5-deoxyribose salvage pathway that recycles this toxic radical SAM enzyme by-product to mainstream metabolites.
  Evidence for the pathway: by sequence model
